# Acad9, acyl-Coenzyme A dehydrogenase family, member 9 (Mus musculus)

Lipid-related gene in the LIPID MAPS Proteome Database (LMP004003). Gene ID 229211. UniProt Q8JZN5.

Synonyms: 2600017P15Rik; 4732402K02; C630012L17Rik; NPD002
Alternate names: acyl-CoA dehydrogenase family member 9, mitochondrial; ACAD-9; very-long-chain acyl-CoA dehydrogenase VLCAD homolog
Map Location: 3 B 3
EC Number: 1.3.99.-
Cofactor: Name=FAD; Xref=ChEBI:CHEBI:57692; Evidence={ECO:0000250};
Function: Has a dehydrogenase activity on palmitoyl-CoA (C16:0) and stearoyl-CoA (C18:0). It is three times more active on palmitoyl-CoA then on stearoyl-CoA. Has little activity on octanoyl-CoA (C8:0), butyryl-CoA (C4:0) or isovaleryl-CoA (5:0) (By similarity). {ECO:0000250}.
Similarity: Belongs to the acyl-CoA dehydrogenase family. {ECO:0000305}.
Subcellular Location: Mitochondrion {ECO:0000250}.
Subunit: Part of the mitochondrial complex I assembly (MCIA) complex. The complex comprises at least TMEM126B, NDUFAF1, ECSIT, and ACAD9 (By similarity). {ECO:0000250}.
GO function: acyl-CoA dehydrogenase activity (IEA); flavin adenine dinucleotide binding (IEA)
GO component: dendrite (IEA); mitochondrion (IDA); nucleus (IEA)
Domains: Acyl-CoA dehydrogenase, conserved site; Acyl-CoA dehydrogenase/oxidase C-terminal; Acyl-CoA dehydrogenase/oxidase, N-terminal; Acyl-CoA dehydrogenase/oxidase, N-terminal and middle domain; Acyl-CoA oxidase/dehydrogenase, central domain